Common pathways for microbial higher alcohol production
An engineered fatty acid synthase combined with a carboxylic acid reductase enables de novo production of 1-octanol in Saccharomyces cerevisiae. Sandra Henritzi, et al. Biotechnol Biofuels. 2018;11:150. PMC5984327, F1

Common pathways for microbial higher alcohol production. Three different recursive metabolic pathways, fatty acid synthesis (a), reverse β-oxidation (b), or an artificial pathway engineered from l-leucine biosynthesis with enzymes LeuA to LeuD (c) can serve to provide different precursors with carbon chain lengths as indicated. Reaction steps for which shifted chain length control has successfully been reported are highlighted in red. For description and abbreviations, see text
